Organism: Homo sapiens
Source: OmniPath curated transcription factor targets

Targets, with the resources that list them (1):
- CREB1 (cAMP responsive element binding protein 1): ORegAnno; PMID 25752607

Transcription factor: FGF23 (fibroblast growth factor 23)
